Mechanisms of activation of HH signaling in hematological cancers
Aberrant Activation of the Hedgehog Signaling Pathway in Malignant Hematological Neoplasms. Chi Young Ok, et al. Am J Pathol. 2012 Jan;180(1):2-11. PMC3338341, Figure 2

Schematic diagram of mechanisms of activation of HH signaling in hematological cancers. Both paracrine and autocrine activation of HH signaling has been observed in hematological cancers (paracrine mainly in CLL and plasma cell myeloma, and both paracrine and autocrine in DLBCL). An autocrine mechanism of activation has also been reported in acute myeloid leukemia and in ALK-positive anaplastic large cell lymphoma (ALKL+ALCL). Activation of PI3K-AKT (activation of other oncogenic pathways not shown) contributes to the activation of HH signaling. NPM-ALK in ALK-positive ALCL enhances the stability and consequently the transcriptional activity of GLI1 through activation of PI3K-AKT signaling. Examples of HH inhibitors, either natural products or synthetic compounds are shown (red boxes). 5E1 and robotnikinin bind and inactivate HH ligands, cyclopamine and GDC-0499 bind and inactivate SMO, and GANT-61 and HPI-1 interfere with GLI transcriptional activity.

Possible Homo sapiens genes, matched automatically to the figure's text: DHH, IHH, SHH, SMO, ALK, GLI1, GSK3B, BCL2, CCND2, CCND1, ABCG2
